Organism: Homo sapiens
Source: UniProt tissue, tissue

Members (3):
- SEMA6B, SLC38A1, ULK4

Category: GABAergic neurons